# protein O-mannosyl-transferase
KEGG ortholog K23424
Symbol: TMTC
EC: 2.4.1.-

## Diseases
* Lissencephaly (H00268)
* Deafness, autosomal recessive (H00605)

## Functional classification
* KEGG Orthology (KO) > Brite Hierarchies > Protein families: metabolism > Glycosyltransferases
* Glycosyltransferases > O-Glycan biosynthesis > O-linked Man type

## Genes in model organisms
* Homo sapiens (human): TMTC2, TMTC3, TMTC1, TMTC4
* Mus musculus (house mouse): Tmtc3, Tmtc2, Tmtc1, Tmtc4
* Drosophila melanogaster (fruit fly): Tmtc3, Tmtc2, Tmtc4
* Caenorhabditis elegans (nematode): F32D1.3, F38B6.6
* Rattus norvegicus (rat): Tmtc4, Tmtc2, Tmtc3, Tmtc1
* Danio rerio (zebrafish): tmtc3, tmtc2b, tmtc1, tmtc4, tmtc2a

## Cross-references
* TC: 8.A.95.1
* CAZy: GT105

## References
* Larsen ISB et al. Discovery of an O-mannosylation pathway selectively serving cadherins and protocadherins. Proc Natl Acad Sci U S A 114:11163-11168 (2017) doi:10.1073/pnas.1708319114
